Members of receptor tyrosine signaling pathways that are predicted as indispensable nodes and targeted by cancer mutations, OMIM disease, viruses, or FDA-approved drugs
Controllability analysis of the directed human protein interaction network identifies disease genes and drug targets. Arunachalam Vinayagam, et al. Proc Natl Acad Sci U S A. 2016 May 3;113(18):4976-4981. PMC4983807, F4

(A) Members of receptor tyrosine signaling pathways that are predicted as indispensable nodes and targeted by cancer mutations, OMIM disease, viruses, or FDA-approved drugs. RTK pathway members are as defined by the SignaLink database (). (B) Indispensable nodes that are targeted by all three inputs (cancer mutation, viruses, and drugs). The labels of FDA drug nodes correspond to DrugBank IDs. The network was generated using Cytoscape ().

Possible Homo sapiens genes, matched automatically to the figure's text: ABL1, IGF1, MAPK3, RAF1, MAPK7, IGF1R, RB1, IGF2, RET, CDC42, MAPK8, INS, SHC1, CSK, MAPK9, INSR, SMAD2, DVL3, EEF1A1, IRS1, MYC, SMAD3, NCOA2, NTRK1, JAK1, SMAD4, EGFR, EPHB2, SOS1, JUN, KRAS, TEK, ERBB2, PAK1, ERBB3, MAP2K1, TGFBR1, PDGFRB, MAP2K4, TGFBR2, FGFR1, PDPK1, MAPK1, VAV1, GSK3B, RAC1, MAPK14, HRAS, RAC2, JAK2, HSP90AA1, LCK, NFKB2, AKT1, RARA, PIK3R1, BCL2, CREBBP, TOP1, MDM2, CDK6, CCND1, TP53
